Benzoate degradation (pathway)

ModelSEED model template for archaea, version 6. Each reaction is followed by the functional roles that bring it into a model.

Parapyruvate <=> 2 Pyruvate (rxn00004; conditional)
  requires: 4-carboxy-4-hydroxy-2-oxoadipate aldolase (EC 4.1.3.17)
4-Carboxy-4-hydroxy-2-oxoadipate <=> Pyruvate + Oxaloacetate (rxn00255; conditional)
  requires: 4-carboxy-4-hydroxy-2-oxoadipate aldolase (EC 4.1.3.17)
H2O + 4-Hydroxybenzoyl-CoA => CoA + 2 H+ + 4-Hydroxybenzoate (rxn00965; conditional)
NADH + O2 + H+ + 4-Hydroxybenzoate => H2O + NAD + Protocatechuate (rxn00960; conditional)
H+ + Protocatechuate => CO2 + Catechol (rxn00593; conditional)
O2 + Catechol => H+ + 2-Hydroxymuconic semialdehyde (rxn00587; conditional)
  requires: Catechol 2,3-dioxygenase (EC 1.13.11.2)
Formate + H+ + Oxopent-4-enoate <=> H2O + 2-Hydroxymuconic semialdehyde (rxn01896; conditional)
  requires: 2-hydroxymuconic semialdehyde hydrolase (EC 3.7.1.9)
O2 + 2,3-Dihydroxybenzoate => H+ + 3-Carboxy-2-hydroxymuconate semialdehyde (rxn01096; conditional)
CO2 + 2-Hydroxymuconic semialdehyde <=> H+ + 3-Carboxy-2-hydroxymuconate semialdehyde (rxn01994; conditional)
H2O + NAD + 2-Hydroxymuconic semialdehyde <=> NADH + 2 H+ + 2-Hydroxymuconate (rxn01993; conditional)
2-Hydroxymuconate => 4-Oxalocrotonate (rxn02788; conditional)
  requires: 4-oxalocrotonate tautomerase (EC 5.3.2.-) OR 2-hydroxymuconate tautomerase (EC 5.3.2.6)
H+ + 4-Oxalocrotonate => CO2 + Oxopent-4-enoate (rxn01894; conditional)
  requires: 4-oxalocrotonate decarboxylase (EC 4.1.1.77)
NADPH + O2 + H+ + 3-Hydroxybenzoate => H2O + NADP + Protocatechuate (rxn01189; conditional)
NADH + O2 + 2 H+ + Protocatechuate => H2O + NAD + CO2 + Hydroxyquinol (rxn01190; conditional)
O2 + Hydroxyquinol => 2 H+ + 3-Hydroxy-cis,cis-muconate (rxn02852; conditional)
Maleylacetate <=> 3-Hydroxy-cis,cis-muconate (rxn02746; gapfilling)
NADPH + H+ + Acetoacetyl-CoA => NADP + (S)-3-Hydroxybutyryl-CoA (rxn01452; conditional)
  requires: 3-hydroxybutyryl-CoA dehydrogenase (EC 1.1.1.157) OR 3-hydroxyadipyl-CoA dehydrogenase OR 3-hydroxybutyryl-CoA dehydrogenase precursor (EC 1.1.1.157)
NADH + O2 + H+ + 3-Hydroxybenzoate => H2O + NAD + Gentisate (rxn01884; conditional)
NAD + 3-Oxoadipate <=> NADH + H+ + Maleylacetate (rxn02141; conditional)
5 H+ + Succinyl-CoA + 3-Oxoadipate <=> Succinate + 3-Oxoadipyl-CoA (rxn02143; conditional)
  requires: (Succinyl-CoA:3-ketoacid-coenzyme A transferase subunit A (EC 2.8.3.5) AND Succinyl-CoA:3-ketoacid-coenzyme A transferase subunit B (EC 2.8.3.5)) OR (3-oxoadipate CoA-transferase subunit B (EC 2.8.3.6) AND 3-oxoadipate CoA-transferase subunit A (EC 2.8.3.6))
NADP + 3-Oxoadipate <=> NADPH + H+ + Maleylacetate (rxn02142; conditional)
H2O + 3-oxoadipate-enol-lactone => H+ + 3-Oxoadipate (rxn02144; conditional)
  requires: Beta-ketoadipate enol-lactone hydrolase (EC 3.1.1.24)
Glutaconyl-1-CoA => CO2 + Crotonyl-CoA (rxn02169; conditional)
4-Carboxymuconolactone <=> H+ + 3-Carboxy-cis,cis-muconate (rxn02369; conditional)
  requires: 3-carboxy-cis,cis-muconate cycloisomerase (EC 5.5.1.2)
4-Carboxy-2,5-dihydro-2-oxofuran-5-acetate <=> H+ + 3-Carboxy-cis,cis-muconate (rxn02370; conditional)
H+ + 4-Carboxymuconolactone => CO2 + 3-oxoadipate-enol-lactone (rxn02483; conditional)
  requires: 4-carboxymuconolactone decarboxylase (EC 4.1.1.44)
NADH + O2 + H+ + Benzene => NAD + cis-Benzeneglycol (rxn02526; conditional)
NAD + cis-Benzeneglycol <=> NADH + H+ + Catechol (rxn00583; conditional)
O2 + Catechol => 2 H+ + cis,cis-Muconate (rxn00588; conditional)
  requires: Catechol 1,2-dioxygenase (EC 1.13.11.1)
4-Carboxy-4-hydroxy-2-oxoadipate <=> H2O + 4-Oxalomesaconate (rxn03089; conditional)
4-Oxalomesaconate <=> 4-Carboxy-2-hydroxyhexa-2,4-dienedioate (rxn07630; conditional)
Parapyruvate <=> H2O + 4-Methylene-2-oxoglutarate (rxn03442; conditional)
NADH + O2 + 2 H+ + Orthanilic acid => NAD + NH3 + 3-Sulfocatechol (rxn03496; conditional)
H2O + O2 + 3-Sulfocatechol => 2 H+ + Sulfite + 2-Hydroxymuconate (rxn07602; conditional)
NAD + Pimeloyl-CoA <=> NADH + 6-Carboxyhex-2-enoyl-CoA (rxn03622; conditional)
H2O + 2-Oxocyclohexane-1-carbonyl-CoA <=> 2 H+ + Pimeloyl-CoA (rxn03871; conditional)
NAD + 2-Hydroxycyclohexane-1-carboxyl-CoA <=> NADH + H+ + 2-Oxocyclohexane-1-carbonyl-CoA (rxn03864; gapfilling)
  requires: 2-hydroxycyclohexanecarboxyl-CoA dehydrogenase
H2O + Cyclohexa-1,5-dienecarbonyl-CoA <=> 6-Hydroxycyclohex-1-enecarbonyl-CoA (rxn03876; conditional)
NAD + 6-Hydroxycyclohex-1-enecarbonyl-CoA <=> NADH + H+ + 6-Ketoxycyclohex-1-ene-1-carboxyl-CoA (rxn03863; gapfilling)
H2O + Cyclohex-1-ene-1-carboxyl-CoA <=> 2-Hydroxycyclohexane-1-carboxyl-CoA (rxn03879; conditional)
H2O + 6-Carboxyhex-2-enoyl-CoA <=> 3-Hydroxypimelyl-CoA (rxn03880; conditional)
NAD + 3-Hydroxypimelyl-CoA <=> NADH + H+ + 3-Ketopimelyl-CoA (rxn03617; conditional)
CoA + 3-Ketopimelyl-CoA <=> Acetyl-CoA + Glutaryl-CoA (rxn03866; conditional)
Cyclohexa-1,5-dienecarbonyl-CoA <=> Cyclohex-2,5-diene-1-carboxyl-CoA (rxn03888; gapfilling)
Cyclohexa-1,5-dienecarbonyl-CoA <=> Cyclohex-1,4-diene-1-carboxyl-CoA (rxn03889; gapfilling)
ATP + CoA + Hexahydrobenzoic acid => PPi + AMP + Cyclohexane-1-carboxyl-CoA (rxn03896; conditional)
NADH + O2 + H+ + Benzoate => NAD + cis-1,2-dihydroxybenzoate (rxn03897; conditional)
  requires: Benzoate 1,2-dioxygenase alpha subunit (EC 1.14.12.10) AND Benzoate 1,2-dioxygenase beta subunit (EC 1.14.12.10)
NAD + cis-1,2-dihydroxybenzoate => NADH + CO2 + Catechol (rxn00584; conditional)
  requires: 1,2-dihydroxycyclohexa-3,5-diene-1-carboxylate dehydrogenase (EC 1.3.1.25)
NADPH + O2 + H+ + Benzoate => NADP + cis-1,2-dihydroxybenzoate (rxn03898; conditional)
  requires: Benzoate 1,2-dioxygenase alpha subunit (EC 1.14.12.10) AND Benzoate 1,2-dioxygenase beta subunit (EC 1.14.12.10)
H2O + 4-Carboxy-2-hydroxymuconate semialdehyde <=> Formate + H+ + 4-Methylene-2-oxoglutarate (rxn11610; conditional)
NADH + O2 + H+ + Benzene => H2O + NAD + Phenol (rxn39978; conditional)
  requires: Phenol hydroxylase, P1 oxygenase component DmpL (EC 1.14.13.7) AND Phenol hydroxylase, P2 regulatory component DmpM (EC 1.14.13.7) AND Phenol hydroxylase, FAD- and [2Fe-2S]-containing reductase component DmpP AND Phenol hydroxylase, P3 oxygenase component DmpN (EC 1.14.13.7) AND Phenol hydroxylase, assembly protein DmpK AND Phenol hydroxylase, P4 oxygenase component DmpO (EC 1.14.13.7)
NADH + O2 + H+ + Phenol => H2O + NAD + Catechol (rxn39979; conditional)
  requires: Phenol hydroxylase, P1 oxygenase component DmpL (EC 1.14.13.7) AND Phenol hydroxylase, P2 regulatory component DmpM (EC 1.14.13.7) AND Phenol hydroxylase, FAD- and [2Fe-2S]-containing reductase component DmpP AND Phenol hydroxylase, P3 oxygenase component DmpN (EC 1.14.13.7) AND Phenol hydroxylase, assembly protein DmpK AND Phenol hydroxylase, P4 oxygenase component DmpO (EC 1.14.13.7)
NADH + O2 + 2 H+ + 4-Hydroxybenzoate => H2O + NAD + CO2 + Quinol (rxn00961; conditional)
NADPH + O2 + H+ + 4-Hydroxybenzoate => H2O + NADP + Protocatechuate (rxn00962; conditional)
  requires: P-hydroxybenzoate hydroxylase (EC 1.14.13.2)
NADPH + O2 + 2 H+ + Protocatechuate => H2O + NADP + CO2 + Hydroxyquinol (rxn01191; conditional)
NADPH + O2 + 2 H+ + 4-Hydroxybenzoate => H2O + NADP + CO2 + Quinol (rxn00963; conditional)
O2 + Protocatechuate => 2 H+ + 3-Carboxy-cis,cis-muconate (rxn01192; conditional)
  requires: Protocatechuate 3,4-dioxygenase beta chain (EC 1.13.11.3) AND Protocatechuate 3,4-dioxygenase alpha chain (EC 1.13.11.3)
H2O + H+ + 4-Oxalocrotonate => CO2 + 4-Hydroxy-2-oxovalerate (rxn02948; conditional)
2 H2O + 6-Ketoxycyclohex-1-ene-1-carboxyl-CoA <=> H+ + 3-Hydroxypimelyl-CoA (rxn03873; conditional)